GDP-D-glycero-alpha-D-manno-heptose biosynthesis in Burkholderia mallei (strain ATCC 23344)

Class: Nucleotide-sugar biosynthesis

Sub-pathway: GDP-D-glycero-alpha-D-manno-heptose from D-glycero-alpha-D-manno-heptose 7-phosphate
Step 2 of 3: D-glycero-alpha-D-manno-heptose-1,7-bisphosphate 7-phosphatase, gene gmhB (BMA2293), UniProt Q9AI34, EC 3.1.3.83
  D-glycero-alpha-D-manno-heptose 1,7-bisphosphate + H2O = D-glycero-alpha-D-manno-heptose 1-phosphate + phosphate [RHEA:28522]
  Cofactors: Mg(2+), Zn(2+)
  Location: Cytoplasm
  Function: Converts the D-glycero-alpha-D-manno-heptose 1,7-bisphosphate intermediate into D-glycero-alpha-D-manno-heptose 1-phosphate by removing the phosphate group at the C-7 position.
